Regulon: Rv1332 regulon
Species: Mycobacterium tuberculosis H37Rv
Database: Abasy Atlas
Regulator gene: transcriptional regulator

Targets (5):
- mazE6, antitoxin MazE6: weak evidence
- Rv0947c, pseudo: weak evidence
- Rv2307B, glycine-rich protein: weak evidence
- ppe57, PPE family protein PPE57: weak evidence
- mce3R, transcriptional repressor Mce3R: weak evidence
